MNXR199929: methylcytosine dioxygenase

Reaction: 2-oxoglutarate (MNXM1368744) + a 5-hydroxymethylcytosine in DNA (MNXM726898) + O2 (MNXM735438) = CO2 (MNXM13) + a 5-formylcytosine in DNA (MNXM1562650) + succinate (MNXM25) + H2O (WATER)
Mass and charge balanced.
Compounds:
- 2-oxoglutarate (MNXM1368744; chebi:16810), C5H4O5, charge -2, SMILES O=C([O-])CCC(=O)C(=O)[O-]
- a 5-hydroxymethylcytosine in DNA (MNXM726898; metacycM:DNA-Hydroxymethyl-cytosines), C10H13N3O11P2*2, charge -2, SMILES [*]OP(=O)([O-])OC[C@H]1O[C@@H](N2C=C(CO)C(N)=NC2=O)C[C@@H]1OP(=O)([O-])O[*]
- O2 (MNXM735438; chebi:15379), O2, charge 0, SMILES O=O
- CO2 (MNXM13; chebi:16526), CO2, charge 0, SMILES O=C=O
- a 5-formylcytosine in DNA (MNXM1562650; metacycM:5-Formylcytosine-DNA), C10H11N3O11P2*2, charge -2, SMILES [*]OP(=O)([O-])OC[C@H]1O[C@@H](N2C=C(C=O)C(N)=NC2=O)C[C@@H]1OP(=O)([O-])O[*]
- succinate (MNXM25; chebi:30031), C4H4O4, charge -2, SMILES O=C([O-])CCC(=O)[O-]
- H2O (WATER; mnx:WATER), H2O, charge 0, SMILES [H]O[H]
EC numbers: 1.14.11.80 (methylcytosine dioxygenase)

The same reaction in each source database:
- MetaCyc RXN-23269: a 5-hydroxymethylcytosine in DNA + 2-oxoglutarate + dioxygen => a 5-formylcytosine in DNA + succinate + CO2 + H2O
